Jak1 (MGI:MGI:96628)
Organism: Mus musculus
Type: Gene Ontology causal activity model

Annotated activities:
- Jak1 acts causally upstream of or within response to antibiotic [sequence orthology: PMID 16280321]
- Jak1 acts causally upstream of or within positive regulation of receptor signaling pathway via STAT [mutant phenotype: PMID 27671227]
- Jak1 acts causally upstream of or within tyrosine phosphorylation of STAT protein (input PR:000049778; output PR:000037009) [mutant phenotype: PMID 27671227]
- Jak1 acts causally upstream of or within peptidyl-tyrosine phosphorylation [direct assay: PMID 10872802]
- Jak1 acts causally upstream of or within tyrosine phosphorylation of STAT protein (input PR:000049979; output PR:000049978) [mutant phenotype: PMID 27671227]
- Jak1 acts causally upstream of or within enzyme-linked receptor protein signaling pathway (occurs in T cell) [direct assay: PMID 8022486]
- Jak1 acts causally upstream of or within intracellular signal transduction (occurs in T cell) [direct assay: PMID 8022486]
- Jak1 acts causally upstream of or within tyrosine phosphorylation of STAT protein (input PR:000049977; output PR:000049976) [mutant phenotype: PMID 27671227]
- Jak1 acts causally upstream of or within cytokine-mediated signaling pathway (occurs in T cell) [direct assay: PMID 8022486]
- Jak1 acts causally upstream of or within cellular response to interleukin-7 [direct assay: PMID 29581031]
- Jak1 acts causally upstream of or within cellular response to interleukin-3 [direct assay: PMID 8378315]
- Jak1 has protein binding; input Stat3 [physical interaction: PMID 15659653]
- Jak1 has protein binding; input Fer [physical interaction: PMID 12738762]
- Jak1 has protein binding; input Isl1 [physical interaction: PMID 15659653]
- Jak1 has protein tyrosine kinase activity [direct assay: PMID 10872802]
- Jak1 has protein tyrosine kinase activity; input PR:000049979; output PR:000049978 [mutant phenotype: PMID 27671227]
- Jak1 has protein tyrosine kinase activity; input PR:000049778; output PR:000037009 [mutant phenotype: PMID 27671227]
- Jak1 has protein tyrosine kinase activity; input PR:000049977; output PR:000049976 [mutant phenotype: PMID 27671227]